Organism: Brucella anthropi (strain ATCC 49188 / DSM 6882 / CCUG 24695 / JCM 21032 / LMG 3331 / NBRC 15819 / NCTC 12168 / Alc 37) (Ochrobactrum anthropi)

Member: L-rhamnose mutarotase, gene rhaM (Oant_3566), UniProt A6X4W8, EC 5.1.3.32
  alpha-L-rhamnose = beta-L-rhamnose [RHEA:25584]
  Location: Cytoplasm
  Evidence for the pathway: by sequence model

Pathway: L-rhamnose metabolism (carbohydrate metabolism) in Brucella anthropi (strain ATCC 49188 / DSM 6882 / CCUG 24695 / JCM 21032 / LMG 3331 / NBRC 15819 / NCTC 12168 / Alc 37) (Ochrobactrum anthropi).
